PCDHGB7: pathway-derived functional interactions
Reactome functional interaction network. Organism: Homo sapiens.

- PCDHGB7 is acted on by [catalysis, same complex, shared input] CTNNB1.
- PCDHGB7 is functionally linked, without direction, to [same complex, shared input] ACTA1, ACTA2, ACTB, ACTBL2, ACTC1, ACTG1, ACTG2, CTNNA2.
- PCDHGB7 is functionally linked, without direction, to [same complex] CTNNA1, CTNNA3, CTNNAL1.
- PCDHGB7 is functionally linked, without direction, to [shared input] CDH1, CDH10, CDH11, CDH12, CDH13, CDH15, CDH16, CDH17, CDH18, CDH19, CDH20, CDH22, CDH23, CDH24, CDH3, CDH4, CDH5, CDH6, CDH7, CDH8, CDH9, CDHR1, CDHR2, CELSR1, CELSR2, CELSR3, DCHS1, FAT1, FAT2, PCDH1, PCDH10, PCDH11X, PCDH11Y, PCDH12, PCDH15, PCDH20, PCDH7, PCDH8, PCDH9, PCDHA1, PCDHA10, PCDHA11, PCDHA12, PCDHA13, PCDHA2, PCDHA3, PCDHA4, PCDHA5, PCDHA6, PCDHA7, PCDHA8, PCDHA9, PCDHAC1, PCDHAC2, PCDHB1, PCDHB10, PCDHB11, PCDHB12, PCDHB13, PCDHB14, PCDHB15, PCDHB16, PCDHB2, PCDHB3, PCDHB4, PCDHB5, PCDHB6, PCDHB7, PCDHB8, PCDHGA1, PCDHGA10, PCDHGA11, PCDHGA12, PCDHGA2, PCDHGA3, PCDHGA5, PCDHGA6, PCDHGA7, PCDHGA8, PCDHGB1, PCDHGB2, PCDHGB4, PCDHGB6, PCDHGC3, PCDHGC4, PCDHGC5.